Caption: The NS1 protein of RSV or IAV prevents TRIM25-mediated activation of the RLR signaling pathway. IAV, influenza A virus; RSV, respiratory syncytial virus; NS1, nonstructural protein 1.
Paper: The Roles of TRIMs in Antiviral Innate Immune Signaling. Zhou Shen, et al. Front Cell Infect Microbiol. 2021;11:628275. PMC8005608, F4
Pathway figure: NS1 protein of RSV or IAV prevents TRIM25-mediated activation of the RLR signaling pathway
